Mrpl55 (MGI:MGI:1914462)
GO-CAM causal activity model. Organism: Mus musculus.

Other statements:
- Mrpl55 (located in mitochondrion) [high throughput direct assay: PMID 18614015]